DLGAP4: pathway-derived functional interactions
Reactome functional interaction network. Organism: Homo sapiens.

- DLGAP4 is functionally linked, without direction, to [same complex, shared input] DBNL, DLG2, DLG3, DLG4, GRM1, GRM5, HOMER1, HOMER2, HOMER3, NLGN1, NLGN2, NLGN3, NLGN4X, NLGN4Y, NRXN1, NRXN2, NRXN3, SHANK1, SHANK2, SHANK3.